Signaling pathway triggered by myocardial stretch leading to Anrep Effect or slow force response (SFR)
Mechanosignaling in the vasculature: emerging concepts in sensing, transduction and physiological responses. Shampa Chatterjee, et al. Am J Physiol Heart Circ Physiol. 2015 Jun 15;308(12):H1451-H1462. PMC4469874, F3

Signaling pathway triggered by myocardial stretch leading to Anrep Effect or slow force response (SFR). To better appreciate the development of the SFR after the initial increase in force following myocardial stretch, an original force record of an isolated papillary muscle stretched suddenly from 92% to 98% of its maximal length is included at the bottom of the figure. ET, endothelin; ALD, aldosterone; TSA, transactivation; mKATP, mitochondrial ATP-sensitive potassium channel; MPTP, mitochondrial permeability transition pore; EGFR, epidermal growth factor receptor; MR, mineralocorticoid receptor; NCX, Na+/Ca2+ exchanger. See text for details and other abbreviations.
